Candidate Homo sapiens genes, from OCR of the figure and alias matching: SHE, APOA1, PLTP, LPL, ILK, UBC, MMP1, CPT2

Caption: Significantly enriched KEGG pathways in PPAR signaling pathway.
Paper: Comprehensive RNA-Seq Analysis of Potential Therapeutic Targets of Gan–Dou–Fu–Mu Decoction for Treatment of Wilson Disease Using a Toxic Milk Mouse Model. Taohua Wei, et al. Front Pharmacol. 2021;12:622268. PMC8082393, F8
Pathway figure: Comprehensive RNA-Seq Analysis of Potential Therapeutic Targets of Gan–Dou–Fu–Mu Decoction for Treatment of Wilson Disease Using a Toxic Milk Mouse Model
